A KEGG ortholog group

Pathways:
- Spliceosome (map03040)

Functional classification:
- KEGG Orthology (KO) > Brite Hierarchies > Protein families: genetic information processing > Spliceosome
- Spliceosome > Complex A > U2 snRNP components > U2 snRNP specific factors
- Spliceosome > Complex B > U2 snRNP components > U2 snRNP specific factors
- Spliceosome > Complex C > U2 snRNP components > U2 SnRNP specific factors

This ortholog is splicing factor 3A subunit 2.
KEGG ortholog K12826
Symbol: SF3A2, SAP62

Genes in model organisms:
- Homo sapiens (human): SF3A2
- Mus musculus (house mouse): Sf3a2
- Drosophila melanogaster (fruit fly): Sf3a2
- Caenorhabditis elegans (nematode): repo-1
- Saccharomyces cerevisiae (budding yeast): PRP11
- Arabidopsis thaliana (thale cress): AT2G32600
- Rattus norvegicus (rat): Sf3a2
- Danio rerio (zebrafish): sf3a2
- Schizosaccharomyces pombe (fission yeast): sap62
- Oryza sativa japonica (Japanese rice): 4332334

References:
- Tanackovic G and Kramer A. Human splicing factor SF3a, but not SF1, is essential for pre-mRNA splicing in vivo. Mol Biol Cell 16:1366-77 (2005) doi:10.1091/mbc.E04-11-1034
